MNXR187070: reaction in the MetaNetX namespace

Reaction: Reduced flavin (MNXM728242) + a flavanone (MNXM729999) + O2 (MNXM735438) = Flavin (MNXM729101) + 2-Hydroxyflavanones (MNXM744175) + H2O (WATER)
Not balanced or not checked.
Compounds:
- Reduced flavin (MNXM728242; seedM:cpd21035), C12H11N4O2*, charge 0, SMILES [*]N1C2=CC(C)=C(C)C=C2NC2C(=O)NC(=O)N=C21
- a flavanone (MNXM729999; chebi:28863), C15H2O2*10, charge 0, SMILES [*]C1=C([*])C([*])=C(C2OC3=C(C(=O)C2[*])C([*])=C([*])C([*])=C3[*])C([*])=C1[*]
- O2 (MNXM735438; chebi:15379), O2, charge 0, SMILES O=O
- Flavin (MNXM729101; seedM:cpd11630), C12H9N4O2*, charge 0, SMILES [*]N1C2=CC(C)=C(C)C=C2N=C2C(=O)NC(=O)N=C21
- 2-Hydroxyflavanones (MNXM744175; seedM:cpd36153), C15H6O5*6, charge 0, SMILES [*]C1=C([*])C([*])=C(C2(O)OC3=CC(O)=CC(O)=C3C(=O)C2[*])C([*])=C1[*]
- H2O (WATER; mnx:WATER), H2O, charge 0, SMILES [H]O[H]

The same reaction in each source database:
- ModelSEED rxn46776: O2 + Reduced flavin + FLAVANONES = H2O + Flavin + 2-Hydroxyflavanones
